ZNF76 (zinc finger protein 76)
Signalling relations curated in SPIKE. Organism: Homo sapiens.

- Interacts with: SMAD1 (Y2H) [PMID 15231748]